RASL12: innate immunity interactions
Curated in InnateDB. Organism: Homo sapiens.

- APP interacts with RASL12 (physical association). protein array, PMID 21832049